N-(2-carboxyethyl)pyrrole
Homo sapiens, Comparative Toxicogenomics Database, MeSH C524503

Effects on cell and tissue processes:
- [glycyllysine analog binds to N-(2-carboxyethyl)pyrrole] which results in increased endothelial tube morphogenesis, in Human Umbilical Vein Endothelial Cells (PMID 27618287)
